# (R)-mandelonitrile beta-glucosyltransferase
EC 2.4.1.354
Class: Transferases > Glycosyltransferases > Hexosyltransferases
Systematic name: UDP-alpha-D-glucose:(R)-mandelonitrile beta-D-glucosyltransferase (configuration-inverting)
Also called: UGT85A19 (gene name)

[Reaction]
UDP-alpha-D-glucose + (R)-mandelonitrile = UDP + (R)-prunasin

[Reactions in KEGG]
Mandelonitrile + UDP-glucose <=> Prunasin + UDP (R10638)

[Substrates]
UDP-alpha-D-glucose; (R)-mandelonitrile

[Products]
UDP; (R)-prunasin

[Pathways]
Cyanoamino acid metabolism (map00460)
Metabolic pathways (map01100)
Biosynthesis of secondary metabolites (map01110)

[Comment]
The enzyme, characterized from Prunus dulcis (almond), is involved in the biosynthesis of the cyanogenic glycosides (R)-prunasin and (R)-amygdalin.

[Orthologs]
(R)-mandelonitrile beta-glucosyltransferase (UGT85A19, K22706)

[History]
EC 2.4.1.354 created 2018

[References]
Franks TK et al. A seed coat cyanohydrin glucosyltransferase is associated with bitterness in almond (Prunus dulcis) kernels. Funct Plant Biol 35:236-246 (2008) PMID:32688778
